SNW1
Type: protein
Organism: Homo sapiens
Identifier: Q13573
Protein name: SNW domain-containing protein 1

Targets:
SNW1 up-regulates NOTCH1 by binding. PMID 11404076, PMID 10713164
SNW1 up-regulates the activity of NOTCH1 by binding. PMID 10713164
SNW1 down-regulates NCOR2 by binding. PMID 10713164